Ligand: BMP8A
Organism: Homo sapiens
Protein name: Bone morphogenetic protein 8A

Receptors in cell-cell communication lists:
- ACVR1+BMPR2: listed by CellChatDB (via LIANA), CellChatDB v2, CellPhoneDB (via LIANA), CellPhoneDB v5, Cellinker (via LIANA), ICELLNET (via LIANA), ICELLNET v2, LIANA consensus, OmniPath ligrecextra; BMP signalling; secreted signaling; KEGG: hsa04350; Signaling by BMP; ligand-receptor; Cytokine: TGF; stimulation; PMID 26893264, 22710174, 27481709
- BMPR1A+BMPR2: listed by CellChatDB (via LIANA), CellChatDB v2, CellPhoneDB (via LIANA), CellPhoneDB v5, Cellinker (via LIANA), ICELLNET (via LIANA), ICELLNET v2, LIANA consensus, OmniPath ligrecextra; BMP signalling; secreted signaling; KEGG: hsa04350; Signaling by BMP; ligand-receptor; Cytokine: TGF; stimulation; PMID 26893264, 22710174, 27481709, 28465413
- BMPR1B+BMPR2: listed by CellChatDB (via LIANA), CellChatDB v2, CellPhoneDB (via LIANA), CellPhoneDB v5, Cellinker (via LIANA), ICELLNET (via LIANA), ICELLNET v2, LIANA consensus, OmniPath ligrecextra; BMP signalling; secreted signaling; KEGG: hsa04350; Signaling by BMP; ligand-receptor; Cytokine: TGF; stimulation; PMID 26893264, 22710174, 27481709, 28465413
- ACVR1+ACVR2A: listed by CellChatDB (via LIANA), CellChatDB v2, CellPhoneDB (via LIANA), CellPhoneDB v5, ICELLNET (via LIANA), ICELLNET v2, LIANA consensus, OmniPath ligrecextra; BMP signalling; secreted signaling; KEGG: hsa04350; Signaling by BMP; ligand-receptor; Cytokine: TGF; stimulation; PMID 26893264, 22710174, 27481709
- ACVR1+ACVR2B: listed by CellChatDB (via LIANA), CellChatDB v2, CellPhoneDB (via LIANA), CellPhoneDB v5, ICELLNET (via LIANA), ICELLNET v2, LIANA consensus, OmniPath ligrecextra; BMP signalling; secreted signaling; KEGG: hsa04350; Signaling by BMP; ligand-receptor; Cytokine: TGF; stimulation; PMID 26893264, 22710174, 27481709
- BMPR1A (Bone morphogenetic protein receptor type-1A): listed by CellCall (via LIANA), CellTalkDB, ConnectomeDB2025, Guide to Pharmacology (via LIANA), LRdb, NicheNet v2, OmniPath ligrecextra, connectomeDB2020; secreted ligand; stimulation; PMID 28465413, 15621726
- BMPR2 (Bone morphogenetic protein receptor type-2): listed by CellCall (via LIANA), CellTalkDB, ConnectomeDB2025, Guide to Pharmacology (via LIANA), LRdb, NicheNet v2, OmniPath ligrecextra, connectomeDB2020; secreted ligand; stimulation; PMID 28465413, 15621726
- ACVR2A+BMPR1B: listed by CellChatDB (via LIANA), CellPhoneDB (via LIANA), Cellinker (via LIANA), ICELLNET (via LIANA), LIANA consensus, OmniPath ligrecextra; stimulation; PMID 26893264, 28465413, 27481709
- ACVR2B+BMPR1B: listed by CellChatDB (via LIANA), CellPhoneDB (via LIANA), Cellinker (via LIANA), ICELLNET (via LIANA), LIANA consensus, OmniPath ligrecextra; stimulation; PMID 26893264, 27481709
- BMPR1B (Bone morphogenetic protein receptor type-1B): listed by CellCall (via LIANA), CellTalkDB, Guide to Pharmacology (via LIANA), LRdb, NicheNet v2, OmniPath ligrecextra; stimulation; PMID 15621726
- ACVR2A (Activin receptor type-2A): listed by ConnectomeDB2025, Guide to Pharmacology (via LIANA), NicheNet v2, OmniPath ligrecextra, connectomeDB2020; secreted ligand; stimulation; PMID 28465413
- ACVR2A+BMPR1A: listed by CellChatDB (via LIANA), CellPhoneDB (via LIANA), ICELLNET (via LIANA), LIANA consensus, OmniPath ligrecextra; stimulation; PMID 26893264, 27481709
- ACVR2B (Activin receptor type-2B): listed by ConnectomeDB2025, Guide to Pharmacology (via LIANA), NicheNet v2, OmniPath ligrecextra, connectomeDB2020; secreted ligand; stimulation; PMID 28465413
- ACVR2B+BMPR1A: listed by CellChatDB (via LIANA), CellPhoneDB (via LIANA), ICELLNET (via LIANA), LIANA consensus, OmniPath ligrecextra; stimulation; PMID 26893264, 27481709
- TGFBR1 (TGF-beta receptor type-1): listed by ConnectomeDB2025, LIANA consensus, NicheNet v2, connectomeDB2020; secreted ligand; PMID 28465413
- TGFBR2 (TGF-beta receptor type-2): listed by ConnectomeDB2025, LIANA consensus, NicheNet v2, connectomeDB2020; secreted ligand; PMID 28465413
- ACVR1 (Activin receptor type-1): listed by Guide to Pharmacology (via LIANA), NicheNet v2, OmniPath ligrecextra; stimulation
- BMPR1A+ACVR2A: listed by CellChatDB v2, CellPhoneDB v5, ICELLNET v2; BMP signalling; secreted signaling; KEGG: hsa04350; Signaling by BMP; ligand-receptor; Cytokine: TGF; PMID 26893264, 22710174, 27481709
- BMPR1A+ACVR2B: listed by CellChatDB v2, CellPhoneDB v5, ICELLNET v2; BMP signalling; secreted signaling; KEGG: hsa04350; Signaling by BMP; ligand-receptor; Cytokine: TGF; PMID 26893264, 22710174, 27481709
- BMPR1B+ACVR2A: listed by CellChatDB v2, CellPhoneDB v5, ICELLNET v2; BMP signalling; secreted signaling; KEGG: hsa04350; Signaling by BMP; ligand-receptor; Cytokine: TGF; PMID 26893264, 22710174, 27481709
- BMPR1B+ACVR2B: listed by CellChatDB v2, CellPhoneDB v5, ICELLNET v2; BMP signalling; secreted signaling; KEGG: hsa04350; Signaling by BMP; ligand-receptor; Cytokine: TGF; PMID 26893264, 22710174, 27481709
- ACVRL1 (Activin receptor type-1-like): listed by Guide to Pharmacology (via LIANA), OmniPath ligrecextra; stimulation
- DLG4 (MAGUK scaffold protein DLG4): listed by NicheNet v1; predicted